PRPF40A (PRP40 pre-mRNA processing factor 40 homolog A (S. cerevisiae))
Signalling relations curated in SPIKE. Organism: Homo sapiens.

Upstream: ATM regulates (effect not stated) PRPF40A by phosphorylation
Interacts with: STIM2 (IP) [PMID 15231748, 16713569]; FMNL2 (IP) [PMID 15231748, 16713569]; SMAD4 (IP) [PMID 15231748, 16713569]; UBQLN4 (IP) [PMID 15231748, 16713569]; SERPINB9 (IP) [PMID 16169070, 16713569]; RLF (IP) [PMID 15231748, 16713569]; DAAM1 (IP) [PMID 15231748, 16713569]; SDK1 (IP) [PMID 15231748, 16713569]; PTPRF (IP) [PMID 15231748, 16713569]; PFKL (IP) [PMID 15231748, 16713569]; PSG5 (IP) [PMID 15231748, 16713569]; BRD4 (IP) [PMID 15231748, 16713569]; UBR4 (Y2H) [PMID 15231748]; ARFGEF2 (IP) [PMID 15231748, 16713569]; ZNF451 (IP) [PMID 15231748, 16713569]; HNRNPUL1 (IP) [PMID 15231748, 16169070, 16713569]; PDCD7 (IP) [PMID 15231748, 16713569]; PIAS3 (IP) [PMID 15231748, 16713569]; HTT (Y2H) [PMID 15383276, 17145710]; LTBP3 (IP) [PMID 15231748, 16713569]; IL1RAP (IP) [PMID 15231748, 16713569]; ZCCHC8 (IP) [PMID 15231748, 16713569]; CS (IP) [PMID 16713569]; HSPG2 (IP) [PMID 16713569]; MMP11 (IP) [PMID 16713569]
Interacts with: WASL (IP) [PMID 16713569]; MECP2 (IP) [PMID 16713569]; ZHX1 (IP) [PMID 15383276, 16713569]; UBQLN1 (IP) [PMID 15231748, 16713569]; UBQLN2 (IP) [PMID 15231748, 16713569]; U2AF2 (IP) [PMID 16713569]; CDK13 (IP) [PMID 15231748, 16713569]; PECAM1 (IP) [PMID 15231748, 16713569]; SMARCD1 (IP) [PMID 16713569]; SON (IP) [PMID 15231748, 16713569]; SNRNP70 (IP) [PMID 15231748, 16713569]; MAP1LC3A (IP) [PMID 16713569]; TADA2A (IP) [PMID 16713569]; ASXL2 (IP) [PMID 15231748, 16713569]; RNPS1 (Y2H) [PMID 17145710, 17353931]; BAG6 (IP) [PMID 15231748, 16713569]; PCBP2 (IP) [PMID 15231748, 16713569]; PRPF8 (IP) [PMID 16713569]; CHD3 (IP) [PMID 15383276, 16713569]; PRKAR1A (IP) [PMID 15231748, 16713569]; FMNL3 (IP) [PMID 15231748, 16713569]; FNBP4 (IP) [PMID 15231748, 16713569]; PIAS1 (IP) [PMID 15231748, 16713569]; FN1 (IP) [PMID 16713569]; DIAPH1 (IP) [PMID 15231748, 16713569]
Interacts with: FMNL1 (IP) [PMID 15231748, 16713569]; SF1 (IP) [PMID 16713569]; YWHAG [PMID 15324660]; PIAS4 (Y2H) [PMID 17145710]; ZFHX3 (IP) [PMID 16713569]; SF3A2 [PMID 17332742]; HIPK1 (IP) [PMID 15231748, 16713569]; CAP2 (IP) [PMID 15231748, 16713569]; VCL (IP) [PMID 15231748, 16713569]; UBE2I (IP) [PMID 15231748, 16713569]